Skeletal muscle sarcoglycan complex SGC, epsilon-beta-gamma-delta
Organism: Mus musculus
Source: CORUM 5.0

Subunits:
1. Sgcb
2. Sgcd
3. Sgce
4. Sgcg